Ethanol degradation in Vibrio cholerae serotype O1 (strain ATCC 39541 / Classical Ogawa 395 / O395)

Class: Alcohol metabolism

Sub-pathway: acetate from ethanol
Step 2 of 2: Aldehyde dehydrogenase, gene aldA (VC0395_A0344), UniProt A5F3A7, EC 1.2.1.3
  an aldehyde + NAD(+) + H2O = a carboxylate + NADH + 2 H(+) [RHEA:16185]
  Function: May be involved in V.cholerae virulence, as its expression is under the control of ToxR, a transcriptional activator of several genes associated with virulence.
